IGHG1 (Homo sapiens): relations recorded in Comparative Toxicogenomics Database
This database curates links between chemicals and genes. Its gene-to-gene pairs are inferred by rule, often only because both genes are linked to the same chemical, so the cited papers may not show a direct effect.

IGHG1 has its state changed by ABCG2 [PMID 23896426, 37660740]; ATOX1 [PMID 23896426, 32278528]; ATP7A [PMID 11350187, 14985339, 15467011, 15923132, 21336677, 23345593 and 5 more]; ATP7B [PMID 16549536, 23896426, 24368744, 24522273, 32278528]; CA1 [PMID 23720494, 23896426]; CLDN3 [PMID 23053666, 23896426]; CLDN4 [PMID 23053666, 23896426]; CYP17A1 [PMID 15288375, 26342215]; CYP1A1 [PMID 15288375, 26342215]; EGF [PMID 1374684, 1381348, 1502195, 2466336, 2833705, 7517665 and 121 more]; ESR1 [PMID 1374684, 1381348, 2466336, 2833705, 7517665, 7543144 and 121 more]; GCLC [PMID 23896426]; HSPA1B [PMID 16513158, 23896426]; IFNA1 [PMID 16005709, 23896426]; IFNA13 [PMID 16005709, 23896426]; IFNG [PMID 19306086, 23896426]; IL1A [PMID 1502195, 9278552, 23896426]; IL1B [PMID 1502195, 23896426]; IL6 [PMID 16513158, 20471814, 21333594, 23896426]; LEP [PMID 10965932, 23896426]; MCOLN1 [PMID 20864526, 23896426]; MIR182 [PMID 22045813, 23896426]; MIR183 [PMID 22045813, 23896426]; MIR96 [PMID 22045813, 23896426]; MT1A [PMID 22995156, 23896426].
IGHG1 has its state changed by MT2A [PMID 20303360, 21328412, 23896426]; MTHFR [PMID 23896426, 24583748]; NBDY [PMID 23720494, 23896426]; NGB [PMID 19154338, 23896426]; PPCDC [PMID 23720494, 23896426]; PSEN1 [PMID 21239495, 23896426]; SCO1 [PMID 21563821, 23896426]; SCO2 [PMID 21563821, 23345593, 23896426]; SELENBP1 [PMID 23720494, 23896426]; SLC11A2 [PMID 12388109, 19306086, 22562489, 23896426, 28904291]; SLC30A1 [PMID 18615482, 23896426]; SLC30A2 [PMID 17065149, 17126599, 17349999, 19494234, 19496757, 23896426]; SLC30A3 [PMID 17349999, 23896426]; SLC30A5 [PMID 17234632, 23896426]; SLC30A8 [PMID 16984975, 23896426]; SLC31A1 [PMID 23896426, 25594011, 32278528]; SLC31A2 [PMID 23896426, 24522273]; SLC39A1 [PMID 11301334, 12888280, 14525987, 15322118, 17126599, 23896426 and 1 more]; SLC39A14 [PMID 23896426, 28904291]; SLC39A4 [PMID 12801924, 14709598, 15322118, 17126599, 17202136, 23896426]; SLC39A6 [PMID 12839489, 17126599, 18272141, 23896426]; SLC39A8 [PMID 18390834, 22345571, 23896426, 26102734, 34822840]; SLC47A1 [PMID 23896426, 27871888]; SLC47A2 [PMID 23896426, 27871888]; SMIM1 [PMID 23720494, 23896426].
IGHG1 has its state changed by TNF [PMID 7532385, 16513158, 19306086, 22345571, 23896426]; TRPM7 [PMID 23896426, 30770447, 32080757]; TRPV5 [PMID 23896426, 23968883]; TRPV6 [PMID 21146870, 23896426, 23968883].
IGHG1 is affected by (-)-demecolcine [PMID 23649840]; 2,3,7,8-tetrachlorodibenzodioxine [PMID 21296121]; Arsenic Trioxide [PMID 20458559]; CGP 52608 [PMID 28238834]; Copper; Vincristine [PMID 23649840]; Zinc deficiency; all-trans-retinoic acid [PMID 15498508]; biotin [PMID 15219929]; cadmium atom; diazinon [PMID 22964155]; ethyl methanesulfonate [PMID 23649840]; formaldehyde [PMID 23649840]; irinotecan [PMID 18927307]; lead(0) [PMID 19921347]; methyl methanesulfonate [PMID 23649840]; tamibarotene [PMID 15498508].
IGHG1 is in a complex with RORA.